Organism: Homo sapiens

Ligands in cell-cell communication lists:
CXADR (Coxsackievirus and adenovirus receptor): listed by Baccin 2019 (via LIANA), Cellinker (via LIANA), ConnectomeDB2025, LIANA consensus, NicheNet v2, connectomeDB2020; plasma membrane ligand; PMID 15800062
CD320 (CD320 antigen): listed by CellPhoneDB v5, Cellinker (via LIANA), NicheNet v2, OmniPath ligrecextra; ligand-receptor; PMID 32589946
BTN1A1 (Butyrophilin subfamily 1 member A1): listed by Cellinker (via LIANA), NicheNet v2
CLMP (CXADR-like membrane protein): listed by Cellinker (via LIANA), NicheNet v2
FCRL4 (Fc receptor-like protein 4): listed by Cellinker (via LIANA)

Receptor: JAML
Protein name: Junctional adhesion molecule-like